Organisms with evidence: Saccharomyces cerevisiae, Arabidopsis thaliana, Homo sapiens
Source: MetaCyc
The source copy stores no step order; order and directions below are inferred from shared metabolites.

Steps:
1. GDP-α-D-mannose + a dolichyl phosphate => a dolichyl β-D-mannosyl phosphate + GDP (EC 2.4.1.83)
   enzyme: dolichyl-phosphate mannose synthase [Saccharomyces cerevisiae], encoded by DPM1 (YPR183W); activated by Mg2+; inhibited by amphomycin, N-ethylmaleimide; located in endoplasmic reticulum
   enzyme: dolichol phosphate mannose synthase [Arabidopsis thaliana], encoded by DPMS3 (At1g48140) + DPMS2 (At1g74340) + DPMS1 (At1g20575)
   enzyme: dolichyl-phosphate β-D-mannosyltransferase [Homo sapiens], encoded by DPM2 (My026) + DPM3 (Q9P2X0) + DPM1 (O60762); located in endoplasmic reticulum membrane, endoplasmic reticulum
   follows step 3
2. a dolichyl β-D-mannosyl phosphate => a dolichyl β-D-mannosyl phosphate [out]
   no enzyme is linked to this step in the database
3. a dolichyl β-D-mannosyl phosphate + a [protein] Ser/Thr => a dolichyl phosphate + a 3-O-(α-D-mannosyl)-(Ser/Thr)-[protein] + H+ (EC 2.4.1.109)
   enzyme: dolichyl-phosphate-mannose—protein mannosyltransferase [Homo sapiens], encoded by POMT2 (Q9UKY4) + POMT1 (Q9Y6A1); located in endoplasmic reticulum membrane, endoplasmic reticulum
   enzyme: dolichyl-phosphate-mannose—protein mannosyltransferase [Saccharomyces cerevisiae], encoded by PMT2 (YAL023C) + PMT1 (YDL095W); located in endoplasmic reticulum membrane, endoplasmic reticulum
   follows step 1
4. UDP-N-acetyl-α-D-glucosamine + a 3-O-(α-D-mannosyl)-(Ser/Thr)-[protein] => a 3-O-[β-D-GlcNAc-(1→2)-α-D-mannosyl]-(Ser/Thr)-[protein] + H+ + UDP (EC 2.4.1.M30)
   enzyme: protein O-linked-mannose β-1,2-N-acetylglucosaminyltransferase [Homo sapiens], encoded by POMGNT1 (UNQ746/PRO1475); cofactors: Mn2+; located in Golgi apparatus, Golgi membrane
5. UDP-N-acetyl-α-D-glucosamine + a 3-O-[β-D-GlcNAc-(1→2)-α-D-mannosyl]-(Ser/Thr)-[protein] => a 3-O-{β-D-GlcNAc-(1→2)-[β-D-GlcNAc-(1→6)-]-α-D-mannosyl}-(Ser/Thr)-[protein] + UDP + H+ (EC 2.4.1.-)
   enzyme: β-D-GlcNAc-(1→2)-α-D-mannosyl-O-(Ser/Thr)-[protein] 6-β-N-acetylglucosaminyltransferase [Homo sapiens], encoded by MGAT5B (Q3V5L5)

Genes (12): DPM1, DPMS3, DPMS2, DPMS1, DPM2, DPM3, POMT2, POMT1, PMT2, PMT1, POMGNT1, MGAT5B

Pathway name: protein O-mannosylation II (mammals, core M1 and core M2)

Identifier: PWY-7922
Synonyms: O-mannosyl glycan core M2 biosynthesis
Pathway class: Protein Glycosylation
Expected taxonomic range: Metazoa
